Glycine, serine and threonine metabolism; rn01100 Metabolic pathways; rn01110 Biosynthesis of secondary metabolites; rn01200 Carbon metabolism; rn01230 Biosynthesis of amino acids in Acinetobacter baumannii ATCC 19606 = CIP 70.34 = JCM 6841
Subsystem of Curated model of A. baumannii ATCC 19606 (BioModels MODEL2406250008), a genome-scale metabolic model of Acinetobacter baumannii ATCC 19606 = CIP 70.34 = JCM 6841. It holds 1 reaction and 4 genes.

1. L-serine ammonia-lyase, EC 4.3.1.17, 4.3.1.19
   L-Serine => Pyruvate + Ammonia  (cytoplasm)
   Genes: PROKKA_02158 or PROKKA_03664 or PROKKA_01802 or PROKKA_02716

Genes: PROKKA_02158, PROKKA_03664, PROKKA_01802, PROKKA_02716